MNXR135539: NDP-glucose:1,4-alpha-D-glucan 4-alpha-D-glucosyltransferase

Reaction: NDP (MNXM735704) = an NDP-alpha-D-glucose (MNXM741132)
Not balanced or not checked.
Compounds:
- NDP (MNXM735704; seedM:cpd00354), C5H9O10P2*, charge -2, SMILES [*][C@@H]1O[C@H](COP(=O)([O-])OP(=O)([O-])O)[C@@H](O)[C@H]1O
- an NDP-alpha-D-glucose (MNXM741132; chebi:76533), C11H19O15P2*, charge -2, SMILES [*][C@@H]1O[C@H](COP(=O)([O-])OP(=O)([O-])O[C@H]2O[C@H](CO)[C@@H](O)[C@H](O)[C@H]2O)[C@@H](O)[C@H]1O
EC numbers: 2.4.1.242 (NDP-glucose--starch glucosyltransferase)

The same reaction in each source database:
- ModelSEED rxn07224 (NDP-glucose:1,4-alpha-D-glucan 4-alpha-D-glucosyltransferase; R07261): NDP-glucose = NDP
